ST20 (Homo sapiens): relations recorded in Recon X
These relations were computed from reaction records, so a cited paper may support only one of the underlying steps.

ST20 catalyses a step that follows the step catalysed by PNP [PMID 3023765, 6087295, 9305963, 11278417, 12849978, 14706628]; RBKS [PMID 3023765, 9693094]; TYMP [PMID 718961, 3023765, 7028324, 9693094]; UPP2 [PMID 3023765, 6087295, 9305963, 11278417, 12849978].
ST20 catalyses a step that precedes the step catalysed by PNP [PMID 3023765, 6087295, 9305963, 11278417, 12849978, 14706628]; TYMP [PMID 718961, 3023765, 7028324, 9693094]; UPP2 [PMID 3023765, 6087295, 9305963, 11278417, 12849978].
ST20 controls consumption of 2-deoxy-D-ribofuranose 1-phosphate(2-) [PMID 3023765]; 2-deoxy-D-ribose 5-phosphate(2-) [PMID 3023765].
ST20 controls production of 2-deoxy-D-ribofuranose 1-phosphate(2-) [PMID 3023765]; 2-deoxy-D-ribose 5-phosphate(2-) [PMID 3023765].